oleylamide
Sus scrofa, Comparative Toxicogenomics Database, MeSH C029407

Effects on cell and tissue processes:
- [deoxynivalenol affects fatty acid metabolic process] which affects the abundance of oleylamide, in Jejunum, Enterocytes, Cell Line (PMID 37257635)
